Pathway figure: Toll-like receptor 9’s signalling pathways influencing hepatocarcinoma
Paper: Innate immunity and hepatocarcinoma: Can toll-like receptors open the door to oncogenesis?. Jorge André Gomes Lopes, et al. World J Hepatol. 2016 Jan 28;8(3):162-182. PMC4724579, F5
Text mining of the figure suggests these Homo sapiens genes: TLR9, XIAP, HMGB1

Caption: Toll-like receptor 9’s signalling pathways influencing hepatocarcinoma. TLR9 is present not only in the cytoplasm but also on cells’ membrane. However, it is still controversial whether cytoplasmatic stimulation results in increased cell viability. Independently, membrane receptors’ stimulation results, not only, in up-regulation of apoptosis inhibitors such as survivin, Bcl-xL, XIAP and c-FLIP, but also, in a modulation of oncogenic genes with a major contribution in tumorigenesis and cancer progression. Additionally, a cytoplasmatic HMGB1-mtDNA interaction was proved to be capable of activating TLR9 and MAPK pathway as well as NF-κB leading to augmented survival, growth, proliferation, differentiation and migration of cancer cells. TLR9: Toll-like receptor 9; XIAP: X-linked inhibitor of apoptosis protein; c-FLIP: Cellular FLICE-Like inhibitory protein; MAPK: Mitogen-activated protein kinase; NF-κB: Nuclear transcription factor kappa B; HMGB1: High mobility group box 1.
